Reaction: adenosylcobalamin-5'-phosphate phosphohydrolase
KEGG reaction R11173

Equation
Adenosylcobalamin 5'-phosphate + H2O <=> Cobamide coenzyme + Orthophosphate

Compounds
- H2O (C00001, H2O)
- Orthophosphate (C00009, H3PO4)
- Cobamide coenzyme (C00194, C72H100CoN18O17P)
- Adenosylcobalamin 5'-phosphate (C21153, C72H101CoN18O20P2)

Substrate-product pairs
- Cobamide coenzyme / Adenosylcobalamin 5'-phosphate (RC00017)

Enzymes
- adenosylcobalamin/alpha-ribazole phosphatase (EC 3.1.3.73)

Orthologs
- alpha-ribazole phosphatase (cobC, phpB, K02226): E. coli cobC
